PGLYRP3: innate immunity interactions
Curated in InnateDB. Organism: Homo sapiens.

PGLYRP3 interacts with PGLYRP4 (physical association). anti tag coimmunoprecipitation, embryo, PMID 16354652
PGLYRP3 physically associates with PGLYRP3 (physical association). x-ray crystallography, PMID 15140887; anti tag coimmunoprecipitation, embryo, PMID 16354652